# TUP1, Tup1p (Saccharomyces cerevisiae S288c)

Lipid-related gene in the LIPID MAPS Proteome Database (LMP006828). Gene ID 850445. UniProt P16649.

Synonyms: AAR1; AER2; AMM1; CRT4; CYC9; FLK1; ROX4; SFL2; UMR7
KEGG pathways: Cell cycle - yeast
GO function: RNA polymerase II transcription factor binding transcription factor activity involved in negative regulation of transcription (IDA); histone binding (IDA); histone deacetylase binding (IDA); mediator complex binding (IDA); phosphatidylinositol-3,5-bisphosphate binding (IDA); ubiquitin binding (IDA)
GO process: histone exchange (IMP); negative regulation of dipeptide transport by negative regulation of transcription from RNA polymerase II promoter (IMP); negative regulation of mating-type specific transcription from RNA polymerase II promoter (IMP); negative regulation of transcription from RNA polymerase II promoter (IMP); negative regulation of transcription from RNA polymerase II promoter by glucose (IMP); negative regulation of transcription from RNA polymerase II promoter during mitosis (IMP); nucleosome positioning (IDA); regulation of fatty acid biosynthetic process by regulation of transcription from RNA polymerase II promoter (IMP); regulation of response to DNA damage stimulus (IMP)
GO component: nucleus (IDA); transcriptional repressor complex (IDA)
Domains: G-protein beta WD-40 repeat; Tscrpt_rep_Tup1_N; WD40 repeat, conserved site; WD40-repeat-containing domain; WD40/YVTN repeat-like-containing domain; WD40_repeat